BAK1 (BCL2 antagonist/killer 1)
Homo sapiens, PhosphoSitePlus regulatory sites

Protein type: Apoptosis; Endoplasmic reticulum; Membrane protein, integral; Mitochondrial
UniProt: Q16611

Modified sites with a known effect (4):
- Y108 phosphorylation: QPTAENAyEYFTKIA | domain Bcl-2 | function: protein conformation; activity, inhibited | process: apoptosis, altered; apoptosis, inhibited | PMID 20959805; 25649765
- Y110 phosphorylation: TAENAYEyFTKIATS | domain Bcl-2 | function: activity, induced; molecular association, regulation; protein conformation | process: apoptosis, inhibited | protein binding: BAK1 (disrupted); BID (induced) | PMID 23782464
- K113 ubiquitylation: NAYEYFTkIATSLFE | function: molecular association, regulation; enzymatic activity, inhibited; activity, inhibited | process: apoptosis, inhibited | protein binding: BAK1 (disrupted); BID (disrupted) | PMID 30573668; 38087033
- S117 phosphorylation: YFTKIATsLFESGIN | domain Bcl-2 | function: molecular association, regulation; protein conformation; activity, inhibited | process: apoptosis, inhibited; signaling pathway regulation | protein binding: BAK1 (disrupted) | note: S117 dephosphorylation is required for BAK multimerization | PMID 23189150
